Organism: Homo sapiens

Ligands in cell-cell communication lists:
DRD2 (Dopamine receptor D2): listed by Cellinker (via LIANA)
MAPT (Microtubule-associated protein tau): listed by NicheNet v1; predicted
TNF (Tumor necrosis factor): listed by NicheNet v1; predicted

Receptor: CALM1
Protein name: Calmodulin-1